rad51 (ZFIN:ZDB-GENE-040426-2286)
Organism: Danio rerio
Type: Gene Ontology causal activity model

Annotated activities:
- rad51 acts causally upstream of or within double-strand break repair via homologous recombination [mutant phenotype: PMID 23021549]
- rad51 acts causally upstream of or within hematopoietic stem cell proliferation [mutant phenotype: PMID 28512217]
- rad51 acts causally upstream of or within response to methylmercury [direct assay: PMID 15984772]
- rad51 acts causally upstream of or within response to cadmium ion [expression pattern: PMID 16799861]